MNXR116292: Quorum-quenching N-acyl-homoserine lactonase

Reaction: N-(3-hydroxybutanoyl)-L-homoserine + H(+) = HAI-1 + H2O
Mass and charge balanced.
Compounds:
- N-(3-hydroxybutanoyl)-L-homoserine (MNXM19540; metacycM:CPD-10801), C8H14NO5, charge -1, SMILES C[C@@H](O)CC(=O)N[C@@H](CCO)C(=O)[O-]
- H(+) (MNXM1; mnx:PROTON), H, charge 1, SMILES [H+]
- HAI-1 (MNXM7409; metacycM:CPD-10781), C8H13NO4, charge 0, SMILES C[C@@H](O)CC(=O)N[C@H]1CCOC1=O
- H2O (WATER; mnx:WATER), H2O, charge 0, SMILES [H]O[H]
EC numbers: 3.1.1.81 (quorum-quenching N-acyl-homoserine lactonase)

The same reaction in each source database:
- MetaCyc RXN-10048: HAI-1 + H2O => H+ + N-(3-hydroxybutanoyl)-L-homoserine
- ModelSEED rxn17786 (Quorum-quenching N-acyl-homoserine lactonase; RXN-10048.c): H2O + AI-1 (Vibrio harveyi) = H+ + N-(3-hydroxybutanoyl)-L-homoserine
